RHEA:49560: demethyl-4-deoxygadusol synthase

Enzyme classification: EC 4.2.3.154, demethyl-4-deoxygadusol synthase
Equation: D-sedoheptulose 7-phosphate = (R)-demethyl-4-deoxygadusol + phosphate + H2O + H(+)
Left side:
- D-sedoheptulose 7-phosphate [sedoheptulose 7-phosphate(2−)]: CHEBI:57483; formula C7H13O10P, charge -2; SMILES O=C(CO)[C@@H](O)[C@H](O)[C@H](O)[C@H](O)COP(=O)([O-])[O-]
Right side:
- (R)-demethyl-4-deoxygadusol [(R)-demethyl-4-deoxygadusol(1−)]: CHEBI:132139; formula C7H9O5, charge -1; SMILES O=C1C[C@@](O)(CO)CC([O-])=C1O
- phosphate [hydrogenphosphate]: CHEBI:43474; formula HO4P, charge -2; SMILES O=P([O-])([O-])O
- H2O [water]: CHEBI:15377; formula H2O, charge 0; SMILES O
- H(+) [hydron]: CHEBI:15378; formula H, charge 1; SMILES [H+]
Reaction SMILES (left to right): O=C(CO)[C@@H](O)[C@H](O)[C@H](O)[C@H](O)COP(=O)([O-])[O-]>>O=C1C[C@@](O)(CO)CC([O-])=C1O.O=P([O-])([O-])O.[H]O[H].[H+]
Status: approved, chemically balanced.
Cross-references: MetaCyc RXN-17372

Enzymes curated in Swiss-Prot (2 proteins, 2 organisms):
- Nostoc punctiforme (strain ATCC 29133 / PCC 73102): Npun_R5600, Demethyl-4-deoxygadusol synthase (B2J6X9; experimental; PMID:20813918, PMID:22741921)
- Trichormus variabilis (strain ATCC 29413 / PCC 7937) (Anabaena variabilis): Ava_3858, Demethyl-4-deoxygadusol synthase (Q3M6C3; experimental; PMID:22741921)

Literature: PMID:22741921, PMID:20813918
